Relations of Homo sapiens NAPRT in HumanCyc, through Pathway Commons
The pairs below are inferred automatically from reactions and complexes. Any citations are for those, not for the pair itself.

NAPRT catalyses a step that follows the step catalysed by PRPS1 [PMID 4328836, 4349867, 8253776, 13563527, 17604275]; PRPS1L1 [PMID 4328836, 4349867, 13563527, 17604275]; PRPS2 [PMID 4328836, 4349867, 8253776, 13563527, 17604275]; UCKL1.
NAPRT catalyses a step that precedes the step catalysed by NMNAT1 [PMID 11027696]; NMNAT2 [PMID 4349867, 12359228, 13563527, 14516279, 16118205, 17402747 and 1 more]; NMNAT3 [PMID 17402747].
NAPRT controls consumption of 5-O-phosphonato-alpha-D-ribofuranosyl diphosphate(5-) [PMID 4349867, 13563527, 17604275]; nicotinate.
NAPRT controls production of nicotinate D-ribonucleotide(2-).